Possible Homo sapiens genes, matched automatically to the figure's text: CFTR, RPSA, LRP1, PTPRA, MVP, FZD1, FZD10, FZD2, FZD3, FZD4, FZD5, FZD6, FZD7, FZD8, FZD9, PTPA, DVL1, DVL1P1, DVL2, DVL3, AXIN1, AXIN2, GSK3A, GSK3B, APC, PROC, CSNK1A1, KRT1, CSNK1A1L, WNT1, WNT2, WNT2B, WNT3, WNT3A, WNT4, WNT6, WNT7A, WNT7B, WNT8A, WNT8B, WNT9A, WNT9B, WNT10A, WNT10B, WNT11, WNT16, WNT5A, WNT5B, DACT1

Caption: The impact of the cftr protein on the β-catenin signaling pathway in kidney epithelial cells (A) and intestinal non-epithelial (C) cells and epithelial cells (B) is illustrated. In kidney epithelial cells (A), the interaction of cftr with Dvl-2 has been demonstrated to result in the activation of the destruction complex and the subsequent degradation of β-catenin. In non-epithelial cells (B), the interaction of CFTR protein with phosphoprotein phosphatase results in its deactivation. consequently, the destruction complex is inactivated through the interaction with phosphorylated LRP, which allows β-catenin to be transported into the nucleus. Furthermore, CFTR has been shown to inhibit DPR1, which promotes the ubiquitination of Dvl2. This, in turn, may inhibit the destruction complex. In intestinal epithelial cells (C), a reduction in the functionality of the cftr protein consequently leads to an increase in intracellular pH, which stabilises the interaction between the wnt receptor and Dvl-2 and thus inhibits the destruction complex
Paper: The relationship between cancer risk and cystic fibrosis: the role of CFTR in cell growth and cancer development. Radek Indra, et al. RSC Med Chem. 2025 May 27;NA(NA). PMC12107394, F2
Pathway figure: Relationship between cancer risk and cystic fibrosis: the role of CFTR in cell growth and cancer development
